Variant: TPMT polymorphism for poor drug metabolism
KEGG variant 7172v1, Homo sapiens
Type: 
Gene: TPMT  thiopurine S-methyltransferase

Variations
*2 mutation A80P; ClinVar: 12721; dbSNP: rs1800462
*4 G>A at splice junction; ClinVar: 12723; dbSNP: rs1800584

References
Gharani N et al. The Coriell personalized medicine collaborative pharmacogenomics appraisal, evidence scoring and interpretation system. Genome Med 5:93 (2013) PMID:24134832
